plastoquinol-9 biosynthesis II

Organisms with evidence: Pseudomonas putida, Synechocystis sp. PCC 6803, Arabidopsis thaliana
Source: MetaCyc

Reactions in order:
1. all-trans-nonaprenyl diphosphate + 4-hydroxybenzoate => 3-nonaprenyl-4-hydroxybenzoate + diphosphate (EC 2.5.1.39; 2.5.1.39-RXN)
   enzyme: 4-hydroxybenzoate-polyprenyltransferase [Pseudomonas putida], encoded by ubiA (PP_5318); activated by a 1-acyl-2-lyso-phosphatidylethanolamine (allosteric); inhibited by isopentenyl diphosphate, a fatty acid, a long-chain fatty acyl-CoA
   enzyme: 4-hydroxybenzoate polyprenyl diphosphate transferase, gene not recorded
   enzyme: 4-hydroxybenzoate-nonaprenyl transferase [Synechocystis sp. PCC 6803], encoded by plqA (slr0926); cofactors: Mg2+
   enzyme: 4-hydroxybenzoate-polyprenyltransferase [Arabidopsis thaliana], encoded by AT4G23660; located in mitochondrial inner membrane
2. 3-nonaprenyl-4-hydroxybenzoate + H+ => 2-nonaprenylphenol + CO2 (EC 4.1.1.98; RXN-9238)
   enzyme: 4-hydroxy-3-polyprenylbenzoate decarboxylase [Synechocystis sp. PCC 6803], encoded by ubiD (sll0936)
3. 2-nonaprenylphenol + oxygen + NADPH + H+ => 2-(all-trans-nonaprenyl)benzene-1,4-diol + H2O + NADP+ (EC 1.14.13.-; RXN-15308)
   no enzyme is linked to this step in the database
4. S-adenosyl-L-methionine + 2-(all-trans-nonaprenyl)benzene-1,4-diol => 2-methyl-6-all-trans-nonaprenyl-1,4-benzoquinol + S-adenosyl-L-homocysteine + H+ (EC 2.1.1.-; RXN-12944)
   no enzyme is linked to this step in the database
5. S-adenosyl-L-methionine + 2-methyl-6-all-trans-nonaprenyl-1,4-benzoquinol => plastoquinol-9 + S-adenosyl-L-homocysteine + H+ (EC 2.1.1.295; RXN-2762)
   enzyme: 2-methyl-6-solanyl-1,4-benzoquinone methyltransferase [Synechocystis sp. PCC 6803], encoded by sll0418
   enzyme: 2-methyl-6-solanyl-1,4-benzoquinol methyltransferase, gene not recorded (protein 2-methyl-6-phytyl-1,4-hydroquinone methyltransferase)
   enzyme: 2-methyl-6-solanyl-1,4-benzoquinol methyltransferase [Arabidopsis thaliana], encoded by VTE3; located in chloroplast

Genes (6): ubiA, plqA, AT4G23660, ubiD, sll0418, VTE3

Identifier: PWY-6978
Synonyms: plastoquinone biosynthesis II; plastoquinone-9 biosynthesis II; plastoquinol biosynthesis II
Pathway class: Plastoquinol Biosynthesis
Expected taxonomic range: Cyanobacteriota
